Organism: Mycobacterium marinum (strain ATCC BAA-535 / M)

Member: Phosphatidylinositol phosphate synthase, gene pgsA1 (MMAR_2090), UniProt B2HM76, EC 2.7.8.-
  a CDP-1,2-diacyl-sn-glycerol + 1D-myo-inositol 3-phosphate = a 1,2-diacyl-sn-glycero-3-phospho-(1D-myo-inositol-3-phosphate) + CMP + H(+) [RHEA:60504] PMID:20798167
  1,2-di-(9Z-octadecenoyl)-sn-glycero-3-cytidine-5'-diphosphate + 1D-myo-inositol 3-phosphate = 1,2-di-(9Z-octadecenoyl)-sn-glycero-3-phospho-(1D-myo-inositol-3-phosphate) + CMP + H(+) [RHEA:61216] PMID:20798167
  Cofactors: Mg(2+)
  Location: Cell membrane; Multi-pass membrane protein
  Evidence for the pathway: experimental (PMID:20798167)

Pathway: phosphatidylinositol phosphate biosynthesis (phospholipid metabolism) in Mycobacterium marinum (strain ATCC BAA-535 / M).
